Reactions recorded in ECMDB (Escherichia coli K-12 MG1655)

2 PG(10:0/19:iso) => Glycerol + CL(18:1(9Z)/16:1(9Z)/16:1(9Z)/14:0) (PW_R004532)
PG(16:1(9Z)/16:1(9Z)) + PE(18:1(9Z)/19:iso) => Ethanolamine + CL(16:1(9Z)/18:1(9Z)/19:0cycv8c/16:1(9Z)) (PW_R004534)
2 PG(16:0/14:0) => Glycerol + CL(18:1(9Z)/17:0cycw7c/17:0cycw7c/14:0) (PW_R004561)
PG(16:0/16:0) + PE(14:0/17:0cycw7c) => Ethanolamine + CL(17:0cycw7c/16:0/14:0/16:0) (PW_R004597)
PE(17:0cycw7c/17:0cycw7c) + PG(16:0/18:1(9Z)) => Ethanolamine + CL(17:0cycw7c/16:0/17:0cycw7c/18:1(9Z)) (PW_R004613)
2 PG(16:0/14:0) => Glycerol + CL(17:0cycw7c/16:1(9Z)/17:0cycw7c/16:1(9Z))
2 PG(10:0/19:iso) => Glycerol + CL(17:0cycw7c/17:0cycw7c/14:0/16:1(9Z)) (PW_R004630)
CDP-DG(16:0/10:0) + L-Serine => PS(16:0/10:0(3-OH)) + Cytidine monophosphate + Hydrogen ion
CDP-DG(16:1(9Z)/18:0) + L-Serine => PS(16:1(9Z)/18:0) + Cytidine monophosphate + Hydrogen ion
CDP-DG(16:1(9Z)/18:1(9Z)) + L-Serine => PS(16:1(9Z)/18:1(9Z)) + Cytidine monophosphate + Hydrogen ion
DG(18:0/14:0/0:0) + Cytidine triphosphate + Hydrogen ion => CDP-DG(18:0/14:0) + Pyrophosphate
CDP-DG(18:0/18:0) + L-Serine => PS(18:0/18:0) + Cytidine monophosphate + Hydrogen ion
DG(12:0/18:1(9Z)/0:0) + Hydrogen ion + Cytidine triphosphate => CDP-DG(12:0/18:1(9Z)) + Pyrophosphate (PW_R004746)
CDP-DG(18:1(9Z)/16:0) + L-Serine => PS(18:1(9Z)/16:0) + Cytidine monophosphate + Hydrogen ion
DG(19:1(9Z)/15:0/0:0) + Cytidine triphosphate + Hydrogen ion => CDP-DG(19:1(9Z)/15:0) + Pyrophosphate
CDP-DG(16:1(9Z)/19:1(9Z)) + L-Serine => PS(16:1(9Z)/19:iso) + Cytidine monophosphate + Hydrogen ion
CDP-DG(19:1(9Z)/10:0) + L-Serine => PS(19:iso/10:0) + Cytidine monophosphate + Hydrogen ion
CDP-DG(16:0/19:1(9Z)) + L-Serine => PS(16:0/19:iso) + Cytidine monophosphate + Hydrogen ion
CDP-DG(19:1(9Z)/15:0) + L-Serine => PS(19:iso/15:0) + Cytidine monophosphate + Hydrogen ion
CDP-DG(19:1(9Z)/12:0) + L-Serine => PS(19:iso/12:0) + Cytidine monophosphate + Hydrogen ion
PE(18:1(9Z)/16:1(9Z)) + PG(18:1(9Z)/16:0) => Ethanolamine + CL(18:1(9Z)/16:0/18:1(9Z)/16:1(9Z)) (PW_R004785)
DG(14:0/18:1(9Z)/0:0) + Hydrogen ion + Cytidine triphosphate => CDP-DG(14:0/18:1(9Z)) + Pyrophosphate
DG(14:0/19:1(9Z)/0:0) + Hydrogen ion + Cytidine triphosphate => CDP-DG(14:0/19:1(9Z)) + Pyrophosphate (PW_R004790)
CDP-DG(10:0/10:0) + L-Serine => PS(10:0(3-OH)/10:0(3-OH)) + Cytidine monophosphate + Hydrogen ion
CDP-DG(10:0/10:0) + L-Serine => PS(10:0/10:0(3-OH)) + Cytidine monophosphate + Hydrogen ion
CDP-DG(10:0/12:0) + L-Serine => PS(10:0(3-OH)/12:0(3-OH)) + Cytidine monophosphate + Hydrogen ion
CDP-DG(10:0/12:0) + L-Serine => PS(10:0(3-OH)/12:0) + Cytidine monophosphate + Hydrogen ion
CDP-DG(10:0/14:0) + L-Serine => PS(10:0(3-OH)/14:0) + Cytidine monophosphate + Hydrogen ion
CDP-DG(10:0/14:0) + L-Serine => PS(10:0/14:0(3-OH)) + Cytidine monophosphate + Hydrogen ion
CDP-DG(10:0/18:1(9Z)) + L-Serine => PS(10:0(3-OH)/18:1(9Z)) + Cytidine monophosphate + Hydrogen ion
CDP-DG(10:0/19:1(9Z)) + L-Serine => PS(10:0/19:iso) + Cytidine monophosphate + Hydrogen ion
CDP-DG(12:0/10:0) + L-Serine => PS(12:0(3-OH)/10:0) + Cytidine monophosphate + Hydrogen ion
CDP-DG(12:0/14:0) + L-Serine => PS(12:0(3-OH)/14:0(3-OH)) + Cytidine monophosphate + Hydrogen ion
CDP-DG(12:0/15:0) + L-Serine => PS(12:0(3-OH)/15:0) + Cytidine monophosphate + Hydrogen ion
CDP-DG(12:0/15:0) + L-Serine => PS(12:0(3-OH)/15:0cyclo) + Cytidine monophosphate + Hydrogen ion
CDP-DG(12:0/16:0) + L-Serine => PS(12:0(3-OH)/16:0) + Cytidine monophosphate + Hydrogen ion
CDP-DG(12:0/10:0) + L-Serine => PS(12:0/10:0(3-OH)) + Cytidine monophosphate + Hydrogen ion
CDP-DG(14:0/12:0) + L-Serine => PS(14:0(3-OH)/12:0(3-OH)) + Cytidine monophosphate + Hydrogen ion
CDP-DG(14:0/12:0) + L-Serine => PS(14:0(3-OH)/12:0) + Cytidine monophosphate + Hydrogen ion
CDP-DG(14:0/15:0) + L-Serine => PS(14:0(3-OH)/15:0) + Cytidine monophosphate + Hydrogen ion
CDP-DG(15:0/10:0) + L-Serine => PS(15:0/10:0(3-OH)) + Cytidine monophosphate + Hydrogen ion
PE(19:0cycv8c/19:iso) + PG(16:1(9Z)/18:1(9Z)) => Ethanolamine + CL(19:0cycv8c/16:1(9Z)/18:1(9Z)/19:0cycv8c) (PW_R004981)
PE(14:0/14:0) + PG(18:1(9Z)/18:1(9Z)) => CL(18:1(9Z)/18:1(9Z)/14:0/14:0) + Ethanolamine (PW_R004998)
PE(15:0/16:0) + PG(18:1(9Z)/18:1(9Z)) => Ethanolamine + CL(18:1(9Z)/15:0cyclo/18:1(9Z)/16:0) (PW_R005026)
PG(16:0/16:0) + PE(19:0cycw8c/17:0cycw7c) => Ethanolamine + CL(19:0cycv8c/16:0/17:0cycw7c/16:0) (PW_R005034)
PG(18:1(9Z)/19:iso) + PE(15:0/15:0) => Ethanolamine + CL(18:1(9Z)/15:0cyclo/19:0cycv8c/15:0cyclo) (PW_R005043)
PG(14:0(3-OH)/19:iso) + PE(17:0cycw7c/17:0cycw7c) => Ethanolamine + CL(17:0cycw7c/17:0cycw7c/14:0/19:0cycv8c) (PW_R005076)
PG(14:0/14:0) + PE(17:0cycw7c/19:iso) => Ethanolamine + CL(19:0cycv8c/17:0cycw7c/14:0/14:0) (PW_R005082)
PE(17:0cycw7c/19:iso) + PG(14:0/14:0) => CL(17:0cycw7c/19:0cycv8c/14:0/14:0) + Ethanolamine (PW_R005090)
Dimethylbenzimidazole + nicotinate beta-D-ribonucleotide + Nicotinamide ribotide => Hydrogen ion + Nicotinic acid + N1-(5-Phospho-a-D-ribosyl)-5,6-dimethylbenzimidazole (PW_R005142)
O-Acetylserine + Thiosulfate => Cysteine-S-sulfate + Acetic acid (PW_R005147)
Pseudouridine 5'-phosphate + Water => Uracil + D-ribofuranose 5-phosphate (PW_R005151)
Cyclic pyranopterin monophosphate + Water + thiocarboxylated small subunit of molybdopterin synthase => 4 Hydrogen ion + 2 thiocarboxylated small subunit of molybdopterin synthase + Molybdopterin (PW_R005153)
2-Hydroxy-3-(4-hydroxyphenyl)propenoic acid + Oxygen => Hydrogen ion + 2-Hydroxy-6-ketononatrienedioate
S-adenosyl-L-methionine + Hydrogen ion => Carbon dioxide + S-Adenosylmethioninamine (PW_R005165)
Adenosine triphosphate + Itaconic acid + Coenzyme A => Adenosine diphosphate + Phosphate + Itaconyl-CoA + ADP (PW_R005177)
Curcumin + Hydrogen ion + NADPH + curcumin => NADP + Dihydrocurcumin (PW_R005204)
2 CDP-DG(18:1(9Z)/19:0cycv8c) + Glycerol 3-phosphate => 2 PGP(18:1(9Z)/19:0cycv8c) + Cytidine monophosphate + Hydrogen ion
isochorismate + Oxoglutaric acid + Hydrogen ion + Isochorismate => Carbon dioxide + 2-Succinyl-5-enolpyruvyl-6-hydroxy-3-cyclohexene-1-carboxylate (PW_R005214)
CDP-DG(14:0/18:1(9Z)) + L-Serine => PS(14:0/18:1(9Z)) + Cytidine monophosphate + Hydrogen ion